Candidate Homo sapiens genes, from OCR of the figure and alias matching: NODAL, TGFBR2, SMAD5, SMAD1, CDC42, RHOA, JAG1, ID1

Caption: Transforming growth factor-β (TGF-β) superfamily signaling in PAH. The bone morphogenetic protein (BMP)/TGF-β signaling pathway is an important factor in the existence of EC dysfunction in PAH. Decreased expression of BMPR2 but more importantly various mutations in the BMPR2/BMP-ligand axis are associated with specific changes in EC behavior such as increased proliferation and migration, but also structural changes that cause the loss of the protective EC barrier. In addition, the TGF-β superfamily signaling also plays an important role the initiation of EndoMT by triggering the overexpression of genes, like TWIST1, αSMA, and phospho-vimentin. Receptor-regulated Smads (R-Smads); Common mediator Smad (Co-Smad); Inhibitory Smads (I-Smads).
Paper: Endothelial Dysfunction in Pulmonary Hypertension: Cause or Consequence?. Kondababu Kurakula, et al. Biomedicines. 2021 Jan;9(1):57. PMC7827874, Figure 2
Pathway figure: Transforming growth factorB (TGFB) superfamily signaling in PAH
